Organism: Desulfovibrio desulfuricans G20
Source: RegPrecise 3
Regulator type: Transcription factor
Size: 4 genes in 1 operons
Method: comparative genomics reconstruction; positions are relative to the first gene's start codon

Regulated operons:
Operon DVU1967-Dde_0223-Dde_0222-Dde_0221
  Sites: AATCAGACCAAACAAGTCTGGAT at -139 (score 5.6); ATCCAGACTGTATTAATCTAGAT at -94 (score 5.5); ATCTAGATAAATTAAATCCGCTT at -79 (score 4.7)
  DVU1967 (Dde_0224): Transcriptional regulator, Rrf2 family
  Dde_0223: FAD-dependent pyridine nucleotide-disulphide oxidoreductase
  Dde_0222: hypothetical protein
  Dde_0221: response regulator receiver protein

Regulon: DVU1964/DVU1967 regulon
Regulator family: Rrf2
Regulator locus tag: Dde_3112, Dde_0224, Dde_0235
Regulog: DVU1964/DVU1967 - Desulfovibrionales
